Organism: Homo sapiens

Regulation collected from pathway and interaction resources:
- Binding partners, no direction known: RAD54B [HPRD, SPIKE; PMID 16189514]; TSC22D4 [HPRD, SPIKE; PMID 16189514, 16713569]

Intercellular roles and location: intracellular

Target: ZNF580
Identifier: Q9UK33
Protein name: Zinc finger protein 580